Data on one enzyme class from the literature (BRENDA)

Natural substrates and products:
- (2E,6E)-farnesyl diphosphate + H2O -> (-)-drimenol + diphosphate; Valeriana officinalis [Kwon 2014]
- (2E,6E)-farnesyl diphosphate + H2O -> drimenol + diphosphate; Persicaria hydropiper [Banthorpe 1992]

Substrates and products:
- possible intermediates, farnesol and drimenyl diphosphate, cannot be converted to drimenol, suggesting that the intermediate remains tightly bound during catalysis. Enzyme likely uses protonation-initiated cyclization; Valeriana officinalis [Kwon 2014]

Metals and ions:
- Mg2+ (assay in presence of); Valeriana officinalis [Kwon 2014]

KM:
- 0.0096 mM for (2E,6E)-farnesyl diphosphate (pH 7.5, 30°C); Valeriana officinalis [Kwon 2014]

kcat:
- 0.025 s-1 for (2E,6E)-farnesyl diphosphate (pH 7.5, 30°C); Valeriana officinalis [Kwon 2014]

Specific activity:
- 0.000000193 µmol/min/mg (crude homogenate, at 30°C, pH not specified in the publication); Persicaria hydropiper [Banthorpe 1992]
- 0.000547 µmol/min/mg (after 2849fold purification, at 30°C, pH not specified in the publication); Persicaria hydropiper [Banthorpe 1992]

Variants:
- D307A (mutation of the first Asp residue of the DDxxD motif, known to ionize the substrate in concert with Mg2+. Mutant is unable to ionize substrate farnesyl diphosphate); Valeriana officinalis [Kwon 2014]

Molecular weight:
- 60000-70000 Da (SDS-PAGE); Persicaria hydropiper [Banthorpe 1992]

Cloning:
- expression in Saccharomyces cerevisiae; Valeriana officinalis [Kwon 2014]

Purification:
- partial purification by DEAE-Sephacel gel filtration and phosphocellulose Cellex-P column chromatography; Persicaria hydropiper [Banthorpe 1992]

Enzyme: EC 4.2.3.194: (-)-drimenol synthase.
Protein:
- Persicaria hydropiper [Banthorpe 1992]
- TPS3 (L0HQE3); Valeriana officinalis [Kwon 2014]
Names used:
- 2E,6E-farnesyl pyrophosphate:drimenol cyclase; Persicaria hydropiper [Banthorpe 1992]
- farnesyl pyrophosphate:drimenol cyclase; Persicaria hydropiper [Banthorpe 1992]
- FPP:drimenol cyclase; Persicaria hydropiper [Banthorpe 1992]
- sesquiterpene synthase 3; Valeriana officinalis [Kwon 2014]
- TPS3; Valeriana officinalis [Kwon 2014]

References:
[Banthorpe 1992] Banthorpe, D.V.; Brown, J.T.; Morris, G.S. Partial purification of farnesyl pyrophosphate:drimenol cyclase and geranylgeranyl pyrophosphate:sclareol cyclase, using cell culture as a source of material (1992), Phytochemistry, 31, 3391-3395.
[Kwon 2014] Kwon, M.; Cochrane, S.A.; Vederas, J.C.; Ro, D.K. Molecular cloning and characterization of drimenol synthase from valerian plant (Valeriana officinalis) (2014), FEBS Lett., 588, 4597-4603 .